Reaction: Dolichyl phosphate D-mannose + G10597 <=> Dolichyl phosphate + G00007
KEGG reaction R06261

## Equation
Dolichyl phosphate D-mannose + G10597 <=> Dolichyl phosphate + G00007

## Pathways
* N-Glycan biosynthesis (map00510)
* Various types of N-glycan biosynthesis (map00513)
* Metabolic pathways (map01100)

## Modules
* N-glycan precursor biosynthesis (M00055)

## Enzymes
* dolichyl-P-Man:Man8GlcNAc2-PP-dolichol alpha-1,2-mannosyltransferase (EC 2.4.1.261)

## Orthologs
* alpha-1,2-mannosyltransferase (ALG9, K03846): human ALG9; budding yeast ALG9; Arabidopsis EBS3

## Cross-references
* RHEA: 29542
